Enzyme: PIK3CB (phosphatidylinositol-4,5-bisphosphate 3-kinase catalytic subunit beta)
Organism: Homo sapiens
Source: iPTMnet

Substrates (phosphorylation sites) (1):
- PIK3CB (phosphatidylinositol-4,5-bisphosphate 3-kinase catalytic subunit beta): S1070 (neXtProt); S1070 (UniProt); PMID 12502714
